Pathway figure: Pathway to pantothenate in E, coli and schematic of characterized and predicted and confirmed protein-protein interactions in the pathway
Paper: Confirmation of a protein-protein interaction in the pantothenate biosynthetic pathway using Sortase-mediated labelling. Philip M. Morrison, et al. Chembiochem. ;17(8):753-758. PMC5963676, S1

Caption: Pathway to pantothenate in E, coli and schematic of characterized and predicted and confirmed protein-protein interactions in the pathway. α-Ketoisovalerate 1 is converted to pantoate 3 by the action of ketopantoate hydroxymethyltransferase (KPHMT) and either ketopantoate reductase (KPR) or acetohydroxyacid isomeroreductase (AHIR). Pantothenate synthetase (PS) catalyses the ATP-dependent ligation of β-alanine 5 and pantoate to form pantothenate. Interaction of PanZ with aspartate decarboxylase (ADC) is required both for activation of the PanD zymogen to form ADC and for subsequent regulation of ADC catalytic activity.
